Regulon: L21_leader regulon
Species: Streptococcus gordonii str. Challis substr. CH1
Database: RegPrecise 3
Biological process: Ribosome biogenesis
Regulator family: RF00559
Regulog: L21_leader - Streptococcaceae
Regulator type: RNA regulatory element
Size: 3 genes in 1 operons
Method: comparative genomics reconstruction; positions are relative to the first gene's start codon

Regulated operons:
Operon rplU-ysxB-rpmA
  Element: TTCCTGTGCAACCGC... at -124 (score 41.5)
  rplU (SGO_0818): LSU ribosomal protein L21p
  ysxB (SGO_0819): FIG139598: Potential ribosomal protein
  rpmA (SGO_0820): LSU ribosomal protein L27p
